Data on one enzyme class from the literature (BRENDA) (part 2 of 3)
Natural substrates and products in Neisseria gonorrhoeae: IgA1 proteases are the principal etiologic agents of bacterial meningitis, gonorrhoea and periodontal disease [Kilian 1983b]; the cleavage of IgA1 by gonococcal IgA1 protease within the lumen of the female lower genital tract is unlikely to be a significant factor in the pathogenesis of infections by Neisseria gonorrhoeae [Hedges 1998]; LAMP1 + H2O -> ? (LAMP1 is a major integral membrane glycoprotein of lysosomes and significantly reduces its steady-state levels in an infected cell. Pilus-induced Ca2+ flux triggers lysosome exocytosis and increases the amount of LAMP1 accessible to IgA1 protease) [Ayala 2001]; LAMP1 + H2O -> ? (i.e. lysosome-associated membrane protein 1. The enzyme cleaves LAMP1 thereby accelerating its degradation rate in infected A431 human epidermoid carcinoma cells and resulting in the alteration of lysosomes. Infection of T84 monolayers also results in IgA1 protease-mediated reduction of LAMP1) [Hopper 2000]
Substrates and products in Neisseria gonorrhoeae: immunoglobulin A1 + H2O -> oligopeptides derived from immunoglobulin A1 [Bachovchin 1990, Koomey 1984, Kilian 1983b, Kornfeld 1981, Blake 1978, Hedges 1998, Blake 1991]; immunoglobulin A1 + H2O -> oligopeptides derived from immunoglobulin A1 (cleavage of peptide bond Pro235-Thr236) [Plaut 1983]; immunoglobulin A1 + H2O -> oligopeptides derived from immunoglobulin A1 (alpha-chain) [Plaut 1988, Simpson 1988]; immunoglobulin A1 + H2O -> oligopeptides derived from immunoglobulin A1 (type 2 enzyme cleaves peptide bond 235-236, type 1 enzyme cleaves bond 237-238 in the alpha chain of IgA) [Plaut 1988, Simpson 1988]; immunoglobulin A1 + H2O -> oligopeptides derived from immunoglobulin A1 (the activity level of the type 2 enzyme is 10fold that observed for the type 1 enzyme) [Simpson 1988]; immunoglobulin A1 + H2O -> oligopeptides derived from immunoglobulin A1 (product: Fsalpha1 fragment + Fcalpha1 fragment) [Koomey 1982]; LAMP1 + H2O -> ? (i.e. lysosome-associated membrane protein 1) [Ayala 2001]; LAMP1 + H2O -> ? (i.e. lysosome-associated membrane protein 1. The enzyme cleaves LAMP1 thereby accelerating its degradation rate in infected A431 human epidermoid carcinoma cells and resulting in the alteration of lysosomes) [Hopper 2000]; IgA2-IgA1 half hinge + H2O -> ? (antibody with half of the IgA1 hinge region incorporated into the equivalent site in enzyme-resistant IgA2) [Senior 2005]; enzyme requires 9 or more appropriate amino acids between the Fab and Fc region to maintain a minimum critical distance between the scissile bond and the start of the Fc [Senior 2005]; no substrate: human IgA1 with CH3 domain exchanged for that of human IgG1 [Senior 2006]
Inhibitors (-) in Neisseria gonorrhoeae: peptide boronic acids (inhibition of the type 1 and the type 2 protease) [Bachovchin 1990]; EDTA [Plaut 1983, Simpson 1988]; 1,10-phenanthroline [Simpson 1988]; bathocuproine disulfonic acid [Simpson 1988]; octyl glucoside [Simpson 1988]; phenylmethylsulfonyl fluoride (inhibition of the type 1 protease, no inhibition of the type 2 protease) [Simpson 1988]; Sarcosyl [Simpson 1988]; SDS [Simpson 1988]; EDTA (Ca2+ or Mg2+ reactivate) [Blake 1978]
Source tissue in Neisseria gonorrhoeae: culture medium (the enzyme is secreted into the culture medium throughout the exponential growth) [Simpson 1988]
Subunits in Neisseria gonorrhoeae: x * 112000, type 1 protease, SDS-PAGE [Simpson 1988]; x * 114000, the 114000 Da peptide is converted to a still active 109000 Da peptide during isolation, type 2 protease, SDS-PAGE [Simpson 1988]; x * 90000, SDS-PAGE [Blake 1978]; x * 70000, SDS-PAGE under reducing conditions [Blake 1978]
Molecular weight in Neisseria gonorrhoeae: 112000 Da (x * 112000, type 1 protease, SDS-PAGE) [Simpson 1988]; 114000 Da (x * 114000, the 114000 Da peptide is converted to a still active 109000 Da peptide during isolation, type 2 protease, SDS-PAGE) [Simpson 1988]; 70000 Da (x * 70000, SDS-PAGE under reducing conditions) [Blake 1978]; 90000 Da (x * 90000, SDS-PAGE) [Blake 1978]
pH stability in Neisseria gonorrhoeae: 4 (4°C, stable for several days) [Blake 1978]; 10 (4°C, stable for several days) [Blake 1978]
Thermal stability in Neisseria gonorrhoeae: 37 °C (about 30% loss of activity after 2 h, about 50% loss of activity after 3 h) [Blake 1978]
Storage in Neisseria gonorrhoeae: 4°C, 50 mM Tris-acetate, pH 7.5, 20% glycerol, 0.1 mM dithiothreitol, 5 mM EDTA, type 1 protease, less than 10% loss of activity after 2 weeks [Simpson 1988]; 4°C, long term storage of the 109000 Da type 2 protease, breakdown yields fragments of 95000 and 15000 Da and loss of activity [Simpson 1988]; 50 mM, Tris-HCl, pH 7.5, 20% glycerol, stable for at least 2 months [Simpson 1988]
Cloning in Neisseria gonorrhoeae: expression in Escherichia coli, construction of mutants of Neisseria gonorrhoeae that fail to produce the activity [Koomey 1982]
Purification in Neisseria gonorrhoeae: partial [Plaut 1988]; type 2 enzyme [Plaut 1988, Simpson 1988]; type 1 enzyme [Simpson 1988]
Natural substrates and products in Haemophilus influenzae NTHI: human immunoglobulin A1 + H2O -> immunoglobulin Fc + immunoglobulin Fab (cleavage of the hinge region) [Shehaj 2019]
Substrates and products in Haemophilus influenzae NTHI: human immunoglobulin A1 + H2O -> Fc fragment + Fab fragment (cleavage of the hinge region) [Shehaj 2019]
Inhibitors (-) in Haemophilus influenzae NTHI: 1-(tert-butylamino)-3-[[4-(morpholin-4-yl)-1,2,5-thiadiazol-3-yl]oxy]propan-2-ol [Shehaj 2019]; 2-(morpholin-4-yl)cyclohexyl cyclohexanecarboxylate [Shehaj 2019]; 2-(morpholin-4-yl)phenyl benzoate [Shehaj 2019]; 4-(morpholin-4-yl)-1,2,5-thiadiazol-3-ol [Shehaj 2019]; 4-(morpholin-4-yl)-1,2,5-thiadiazol-3-yl benzoate [Shehaj 2019]; 4-(morpholin-4-yl)-1,2,5-thiadiazol-3-yl diphenylcarbamate [Shehaj 2019]; 4-(morpholin-4-yl)-1,2,5-thiadiazol-3-yl morpholine-4-carboxylate [Shehaj 2019]; 4-(morpholin-4-yl)-1,2,5-thiadiazol-3-yl piperidine-1-carboxylate [Shehaj 2019]; 4-(morpholin-4-yl)-1,2,5-thiadiazol-3-yl pyrrolidine-1-carboxylate [Shehaj 2019]; 4-(piperidin-1-yl)-1,2,5-thiadiazol-3-yl diphenylcarbamate [Shehaj 2019]; 4-(piperidin-1-yl)-1,2,5-thiadiazol-3-yl morpholine-4-carboxylate [Shehaj 2019]; 4-methyl-N'-[(morpholin-4-ylcarbonyl)oxy]benzenecarboximidamide [Shehaj 2019]; 4-[4-(benzyloxy)-1,2,5-thiadiazol-3-yl]morpholine [Shehaj 2019]; cyclopentane-1,2-diyl dibenzoate [Shehaj 2019]; cyclopentyl 4-methylbenzoate [Shehaj 2019]; methyl 3-[([[4-(morpholin-4-yl)-1,2,5-thiadiazol-3-yl]oxy]acetyl)amino]benzoate [Shehaj 2019]; methyl 4-(morpholin-4-yl)-1,2,5-thiadiazol-3-yl carbonate [Shehaj 2019]; detection of small molecule, nonpeptidic inhibitors of Haemophilus influenzae IgA1 proteases, inhibitor screening and structure-activity relationship analysis. Improved inhibition and selectivity for IgA protease over other serine proteases [Shehaj 2019]; N-(1,3-benzodioxol-5-yl)-2-[[4-(morpholin-4-yl)-1,2,5-thiadiazol-3-yl]oxy]acetamide [Shehaj 2019]; N-cyclopentyl-2-[[4-(morpholin-4-yl)-1,2,5-thiadiazol-3-yl]oxy]acetamide [Shehaj 2019]; phenyl morpholine-4-carboxylate [Shehaj 2019]
Function in Haemophilus influenzae NTHI: physiological function (enzyme IgA1P cleaves human immunoglobulin A1 (IgA1), the predominant antibody on human mucosal surfaces. The actions of IgA1Ps impede IgA1 from neutralizing the bacteria. Specifically, IgA1P cleaves IgA1 at a unique hinge region, separating the Fc and Fab fragments of the immunoglobulin. This impairs its Fc-mediated effector response and can even allow bacteria to retain the Fab fragment on their surface in order to mask their polysaccharide capsule and other surface antigens) [Shehaj 2019]; evolution (expression of IgA proteases is variable from strain to strain among NTHi. Analysis of IgA protease expression by 101 persistent strains (median duration of persistence) collected longitudinally from patients enrolled in a 20-year study of COPD upon initial acquisition and immediately before clearance from the host. Upon acquisition, 89 (88%) express IgA protease. A total of 16 of 101 (16%) strains of NTHi alter expression of IgA protease during persistence. Indels and slipped-strand mispairing of mononucleotide repeats confer changes in expression of igaA2. Mechanism of changes in expression, overview) [Gallo 2018]; physiological function (nontypeable Haemophilus influenzae (NTHi) expresses four IgA protease variants (A1, A2, B1, and B2) that play different roles in virulence) [Gallo 2018]
Cloning in Haemophilus influenzae NTHI: gene igA2, genotyping and expression analysis [Gallo 2018]; gene igB1, genotyping and expression analysis [Gallo 2018]
Natural substrates and products in Streptococcus sanguinis: IgA1 proteases are the principal etiologic agents of bacterial meningitis, gonorrhoea and periodontal disease [Kilian 1983b]; Immunoglobulin A1 + H2O -> ? [Choudary 2013, Bek-Thomsen 2012c]; human immunoglobulin A1 + H2O -> immunoglobulin Fabalpha + immunoglobulin Fc [Bek-Thomsen 2012b]; streptococcal immunglobulin A1 protease does not cleave porcine IgA [Bek-Thomsen 2012b]
Substrates and products in Streptococcus sanguinis: immunoglobulin A1 + H2O -> oligopeptides derived from immunoglobulin A1 [Bachovchin 1990, Kilian 1983b, Kornfeld 1981, Gilbert 1988, Reinholt 1996, Poulsen 1996]; immunoglobulin A1 + H2O -> oligopeptides derived from immunoglobulin A1 (cleaves peptide bond Pro227-Thr228) [Plaut 1983, Kilian 1980]; Immunoglobulin A1 + H2O -> ? (amino acid sequence requirements in the hinge of human immunoglobulin A1. Absolute requirement for Pro227 but not for Thr228, which can be replaced by Val) [Batten 2003]; IgA2-IgA1 half hinge + H2O -> ? (antibody with half of the IgA1 hinge region incorporated into the equivalent site in enzyme-resistant IgA2) [Senior 2005]; enzyme requires 12 or more appropriate amino acids between the Fab and Fc region to maintain a minimum critical distance between the scissile bond and the start of the Fc [Senior 2005]; no substrate: IgA2-IgA1 half hinge, an antibody with half of the IgA1 hinge region incorporated into the equivalent site in enzyme-resistant IgA2 [Senior 2005]; human IgA1 with CH3 domain exchanged for that of human IgG1 + H2O -> ? [Senior 2006]; Dabcyl-gammaPRPPAPVFY-Edans + H2O -> Dabcyl-gammaPRPP + APVFY-Edans [Choudary 2013]; IQADVPSVPSNNEEIY + H2O -> IQADVP + SVPSNNEEIY [Choudary 2013]; LPRPPAPVFSY + H2O -> LPRP + PAPVFSY [Choudary 2013]; NIVVAPPSPQANQAEEY + H2O -> NIVVAPP + SPQANQAEEY [Choudary 2013]; PPAPVY + H2O -> Pro-Pro + APVY [Choudary 2013]; PRPPAPVFSLDY + H2O -> PRP + PAPVFSLDY [Choudary 2013]; RAILPRPPAPVFSLDDY + H2O -> RAILPRPP + APVFSLDDY [Choudary 2013]; RAILPRPPAPVFY + H2O -> RAILPRPP + APVFY [Choudary 2013]
Metals and ions in Streptococcus sanguinis: Zinc (enzyme contains zinc) [Poulsen 1996]; Zn2+ (zinc metalloprotease) [Bek-Thomsen 2012b]
Inhibitors (-) in Streptococcus sanguinis: EDTA [Plaut 1983, Kilian 1980]; inhibiting antibodies to bacterial immunoglobulin A1 proteases in human serum and secretions [Reinholt 1996]
Cloning in Streptococcus sanguinis: expression in Escherichia coli [Gilbert 1988]; the Streptococcus pneumoniae gene is 64% identical and 76% similar to that of Streptococcus sanguis. The zinc-binding sequence is conserved in the two proteins [Poulsen 1996]
Natural substrates and products in Neisseria meningitidis: IgA1 proteases are the principal etiologic agents of bacterial meningitis, gonorrhoea and periodontal disease [Kilian 1983b]; IgA1 protease is an important factor of meningitis [Kilian 1979]; immunoglobulin IgA1 + H2O -> effector domain of IgA1 + Fab determinants of IgA1 (product: specific cleavage of hinge region. IgA1 bound to bacterial porin A is masked by the serogroup B polysaccharide capsule and less accessible to degradation. De novo synthesis of enzyme is required for degradation of porin-A-bound IgA1) [Vidarsson 2005]
Substrates and products in Neisseria meningitidis: immunoglobulin A1 + H2O -> oligopeptides derived from immunoglobulin A1 (type 2 protease cleaves peptide bond 235-236) [Plaut 1983]; immunoglobulin A1 + H2O -> oligopeptides derived from immunoglobulin A1 (type 1 protease cleaves peptide bond 237-238) [Plaut 1983]; immunoglobulin A1 + H2O -> oligopeptides derived from immunoglobulin A1 [Koomey 1984, Kilian 1983b, Kornfeld 1981, Kilian 1980, Kilian 1979, Reinholt 1996, Blake 1991]; immunoglobulin IgA1 + H2O -> effector domain of IgA1 + Fab determinants of IgA1 (product: specific cleavage of hinge region) [Vidarsson 2005]; IgA2-IgA1 half hinge + H2O -> ? (antibody with half of the IgA1 hinge region incorporated into the equivalent site in enzyme-resistant IgA2) [Senior 2005]; enzyme requires 10 or more appropriate amino acids between the Fab and Fc region to maintain a minimum critical distance between the scissile bond and the start of the Fc [Senior 2005]; no substrate: human IgA1 with CH3 domain exchanged for that of human IgG1 [Senior 2006]
Inhibitors (-) in Neisseria meningitidis: inhibiting antibodies to bacterial immunoglobulin A1 proteases in human serum and secretions [Reinholt 1996]
Localisation in Neisseria meningitidis: extracellular [Vidarsson 2005]
Post-translational modification in Neisseria meningitidis: proteolytic modification (the unexpected self-cleavage and subsequent extracellular release of mature IgA1 protease from mutants lacking the previously defined consensus cleavage site (P-P-S-P, residues 1003-1006) and/or the putative (P-V-P-S-P, residues 1003-1006) self-cleavage site is shown) [Vitovski 2007]
Variants in Neisseria meningitidis: DELTA1003-1006 (mutant lacking the confirmed self-cleavage recognition site shows only little reduction in secreted protease) [Vitovski 2007]; DELTA1005-1006 (mutant containing modified consensus recognition sites shows only slight reduction in protease secretion) [Vitovski 2007]; DELTA974-1002 (mutant lacking the putative self-cleavage recognition site and the intervening residues shows only little reduction in secreted protease) [Vitovski 2007]; DELTA974-978 (mutant lacking the putative self-cleavage recognition site shows only little reduction in secreted protease) [Vitovski 2007]; DELTA974-978/DELTA1003-1007 (double deletion mutant lacking both self-cleavage recognition sites shows only a 40% reduced secretion) [Vitovski 2007]; a mutant in which the entire region spanning the putative (residues 974-978) and the confirmed self-cleavage site (residues 1003-1006) is replaced by a hexahistidine linker fails to produce any detectable secreted protease [Vitovski 2007]; P1004T/S1005E/S1006A (mutant containing modified consensus recognition sites shows only slight reduction in protease secretion) [Vitovski 2007]; P975E/P1004E (mutant containing modified consensus recognition sites shows 30% lower secreted protease levels than wild-type) [Vitovski 2007]; S1005E (mutant containing modified consensus recognition sites shows only slight reduction in protease secretion) [Vitovski 2007]; S267V (this mutant fails to undergo self-cleavage and shows no enzymatic activity) [Vitovski 2007]
Cloning in Neisseria meningitidis: expressed in Escherichia coli [Vitovski 2007]
Natural substrates and products in Streptococcus mitis: human immunoglobulin A1 + H2O -> immunoglobulin Fabalpha + immunoglobulin Fc [Bek-Thomsen 2012c]; Immunoglobulin A1 + H2O -> ? [Bek-Thomsen 2012c]; streptococcal immunglobulin A1 protease does not cleave porcine IgA [Bek-Thomsen 2012c]
Substrates and products in Streptococcus mitis: immunoglobulin A1 + H2O -> oligopeptides derived from immunoglobulin A1 [Poulsen 1998]; Immunoglobulin A1 + H2O -> ? (amino acid sequence requirements in the hinge of human immunoglobulin A1. Absolute requirement for Pro227 but not for Thr228, which can be replaced by Val. Enzyme from different strains may have different amino acid requirements for cleavage) [Batten 2003]; no substrate: IgA2-IgA1 half hinge, an antibody with half of the IgA1 hinge region incorporated into the equivalent site in enzyme-resistant IgA2 [Senior 2005]; human IgA1 with CH3 domain exchanged for that of human IgG1 + H2O -> ? [Senior 2006]; human IgA1 + H2O -> ? [Takenouchi-Ohkubo 2006]
Metals and ions in Streptococcus mitis: Zn2+ (zinc metalloprotease) [Bek-Thomsen 2012c]
Specific activity in Streptococcus mitis: enzyme possesses IgA1-cleaving activity [Takenouchi-Ohkubo 2006]
Post-translational modification in Streptococcus mitis: proteolytic modification (posttranslational processing possibly as a result of autoproteolysis at post-proline peptide bonds in the N-terminal parts of the molecule) [Poulsen 1998]
pH optimum in Streptococcus mitis: 7.4 (assay at) [Takenouchi-Ohkubo 2006]
Temperature optimum in Streptococcus mitis: 37 °C (assay at) [Takenouchi-Ohkubo 2006]
Cloning in Streptococcus mitis: expressed in Escherichia coli as a His-tagged fusion protein [Takenouchi-Ohkubo 2006]
Natural substrates and products in Prevotella melaninogenica: IgA1 proteases are the principal etiologic agents of bacterial meningitis, gonorrhoea and periodontal disease [Kilian 1983b]
Substrates and products in Prevotella melaninogenica: immunoglobulin A1 + H2O -> oligopeptides derived from immunoglobulin A1 [Plaut 1983, Kilian 1983b, Frandsen 1997]; IgA1 + H2O -> ? [Mortensen 1984a]; immunoglobulin A1 + H2O -> oligopeptides derived from immunoglobulin A1 (specific for human IgA1) [Mortensen 1984a]
Inhibitors (-) in Prevotella melaninogenica: 2,2'-dipyridyldisulfide [Mortensen 1984a]; HgCl2 [Mortensen 1984a]; iodoacetamide [Mortensen 1984a]; p-chloromercuribenzenesulfonic acid [Mortensen 1984a]; Human serum (a minor portion of the sera of 34 periodontally diseased and healthy individuals inhibit) [Frandsen 1997]
KM in Prevotella melaninogenica: 0.0034 mM for IgA1 [Mortensen 1984a]
Subunits in Prevotella melaninogenica: monomer (1 * 62000, SDS-PAGE) [Mortensen 1984a]
Molecular weight in Prevotella melaninogenica: 62000 Da (gel filtration) [Mortensen 1984a]
pH optimum in Prevotella melaninogenica: 5 [Mortensen 1984a]
pH range in Prevotella melaninogenica: 4.5-7.5 (active over the range pH 4.5-7.5) [Mortensen 1984a]
Natural substrates and products in Gemella haemolysans: IgA1 proteases are the principal etiologic agents of bacterial meningitis, gonorrhoea and periodontal disease [Kilian 1983b]; human immunoglobulin A1 + H2O -> immunoglobulin Fabalpha + immunoglobulin Fc [Bek-Thomsen 2012b]; Immunoglobulin A1 + H2O -> ? [Bek-Thomsen 2012c]
Substrates and products in Gemella haemolysans: immunoglobulin A1 + H2O -> oligopeptides derived from immunoglobulin A1 [Kilian 1983b]; human IgA1 + H2O -> ? [Takenouchi-Ohkubo 2006]
Metals and ions in Gemella haemolysans: Zn2+ (zinc metalloprotease) [Bek-Thomsen 2012b]
Specific activity in Gemella haemolysans: enzyme possesses IgA1-cleaving activity [Takenouchi-Ohkubo 2006]
pH optimum in Gemella haemolysans: 7.4 (assay at) [Takenouchi-Ohkubo 2006]
Temperature optimum in Gemella haemolysans: 37 °C (assay at) [Takenouchi-Ohkubo 2006]
Cloning in Gemella haemolysans: expressed in Escherichia coli as a His-tagged fusion protein [Takenouchi-Ohkubo 2006]
Natural substrates and products in Streptococcus oralis: human immunoglobulin A1 + H2O -> immunoglobulin Fabalpha + immunoglobulin Fc [Bek-Thomsen 2012a]; streptococcal immunglobulin A1 protease does not cleave porcine IgA [Bek-Thomsen 2012a]; Immunoglobulin A1 + H2O -> ? [Bek-Thomsen 2012c]
Substrates and products in Streptococcus oralis: immunoglobulin A1 + H2O -> oligopeptides derived from immunoglobulin A1 [Poulsen 1998]; Immunoglobulin A1 + H2O -> ? (amino acid sequence requirements in the hinge of human immunoglobulin A1. Absolute requirement for Pro227 but not for Thr228, which can be replaced by Val) [Batten 2003]; no substrate: IgA2-IgA1 half hinge, an antibody with half of the IgA1 hinge region incorporated into the equivalent site in enzyme-resistant IgA2 [Senior 2005]; human IgA1 with CH3 domain exchanged for that of human IgG1 + H2O -> ? [Senior 2006]
Metals and ions in Streptococcus oralis: Zn2+ (zinc metalloprotease) [Bek-Thomsen 2012a]
Post-translational modification in Streptococcus oralis: proteolytic modification (posttranslational processing possibly as a result of autoproteolysis at post-proline peptide bonds in the N-terminal parts of the molecule) [Poulsen 1998]
Natural substrates and products in Streptococcus suis: immunoglobulin A1 + H2O -> oligopeptides derived from immunoglobulin A1 [Zhang 2010]
Function in Streptococcus suis: physiological function (IgA1 protease may play an important role in the pathogenesis of Streptococcus suis) [Zhang 2010]
Molecular weight in Streptococcus suis: 154000 Da (predicted from amino acid sequence) [Zhang 2010]
Cloning in Streptococcus suis: expressed in Escherichia coli BL21 cells [Zhang 2010]
Purification in Streptococcus suis: Ni-NTA column chromatography [Zhang 2010]
Metals and ions in Streptococcus suis DAT1: Zn2+ (dependent on) [Fu 2016]
Function in Streptococcus suis DAT1: IgA1 protease is a surface protective antigen of Streptococcus suis serotype 2 (SS2), immunization with purified recombinant IgA1 protease (amino acid residues 600-1926) induces high IgG antibody titers and confers complete protection against a challenge with a lethal dose of SS2 in a BALB/c mouse model [Fu 2016]; physiological function (the virulence-associated protein, IgA1 protease, is a surface protective antigen of SS2) [Fu 2016]
Localisation in Streptococcus suis DAT1: cell surface (surface distribution of IgA1 protease on SS2 strain ZYS, overview) [Fu 2016]
Application in Streptococcus suis DAT1: medicine (IgA1 protease is a surface protective antigen of Streptococcus suis serotype 2 (SS2), immunization with purified recombinant IgA1 protease (amino acid residues 600-1926) induces high IgG antibody titers and confers complete protection against a challenge with a lethal dose of SS2 in a mouse model. rIgAP emulsified with a Marcol 52-based adjuvant can induce high titers of specific IgG antibodies, including high levels of antibodies with bactericidal activity in the presence of phagocytes, as well as confer good protection against SS2 infection. The virulence-associated protein IgA1 protease is a protective antigen and one of promising and effective vaccine candidates against SS2) [Fu 2016]

Enzyme: EC 3.4.24.13: IgA-specific metalloendopeptidase.
Protein in Neisseria gonorrhoeae: studied in [Bachovchin 1990, Plaut 1983, Plaut 1988, Koomey 1984, Kilian 1983b, Koomey 1982, Kornfeld 1981, Blake 1978, Hedges 1998, Blake 1991, Ayala 2001, Hopper 2000, Senior 2005]; type 1 and type 2 enzyme [Simpson 1988, Senior 2006]
Protein in Haemophilus influenzae NTHI: Nontypeable Haemophilus influenzae, four IgA1 protease forms: A1, A2, B1, and B2 [Shehaj 2019]; nontypeable Haemophilus influenzae [Gallo 2018]
Names used in Haemophilus influenzae NTHI: IgA1 protease [Shehaj 2019]; IgA1P [Shehaj 2019]; IgaA2 [Shehaj 2019]; igaB1 [Shehaj 2019, Gallo 2018]; IgA protease A2 [Gallo 2018]; IgA protease B1 [Gallo 2018]; igA2 [Gallo 2018]
Protein in Streptococcus sanguinis: studied in [Bachovchin 1990, Plaut 1983, Kilian 1983b, Kornfeld 1981, Kilian 1980, Reinholt 1996, Poulsen 1996, Bek-Thomsen 2012b]; ATCC 10556 [Gilbert 1988]; strains: SK1, SK4 and SK49 [Batten 2003]; strains SK4, SK49 [Senior 2005]; type 1 and type 2 enzyme [Senior 2006]; iga (Q59986) [Choudary 2013]; A0A2X3VMP4, iga (A3CMW3), F0I116, F0I1W6, F0I7T0, F0IUS4, F2BS82, F2C6A9, F2CCY5, F3SHU7, F3US40, F3UXX0 [Bek-Thomsen 2012c]
Names used in Streptococcus sanguinis: IgA1 protease [Choudary 2013, Bek-Thomsen 2012b, Bek-Thomsen 2012c]
Protein in Neisseria meningitidis: studied in [Plaut 1983, Koomey 1984, Kilian 1983b, Kornfeld 1981, Kilian 1980, Kilian 1979, Reinholt 1996, Blake 1991, Vidarsson 2005, Senior 2005, Vitovski 2007]; type 1 and type 2 enzyme [Senior 2006]
Names used in Neisseria meningitidis: IgA1 protease [Vitovski 2007]
Protein in Streptococcus mitis: biovar 1 [Poulsen 1998]; strains: SK564, SK597 and SK599 [Batten 2003]; studied in [Senior 2005]; type 1 and type 2 enzyme [Senior 2006]; iga (Q4U6L1), iga (Q4U6L2) [Takenouchi-Ohkubo 2006]; A0A380KVU2, F9HE84, F9HP13 [Bek-Thomsen 2012c]
Names used in Streptococcus mitis: IgA1 protease [Takenouchi-Ohkubo 2006, Bek-Thomsen 2012c]
Protein in Prevotella melaninogenica: studied in [Plaut 1983, Mortensen 1984a, Kilian 1983b, Frandsen 1997]
Protein in Gemella haemolysans: studied in [Kilian 1983b, Bek-Thomsen 2012b]; iga (Q6TL30) [Takenouchi-Ohkubo 2006, Bek-Thomsen 2012c]
Names used in Gemella haemolysans: IgA1 protease [Takenouchi-Ohkubo 2006, Bek-Thomsen 2012b, Bek-Thomsen 2012c]
Protein in Streptococcus oralis: studied in [Poulsen 1998, Batten 2003, Senior 2005, Bek-Thomsen 2012a]; type 1 and type 2 enzyme [Senior 2006]; iga (P96466) [Bek-Thomsen 2012c]
Names used in Streptococcus oralis: IgA1 protease [Bek-Thomsen 2012a, Bek-Thomsen 2012c]
Protein in Streptococcus suis: serotype 2 [Zhang 2010]
Names used in Streptococcus suis: HP1022 (recombinant IgA1 protease) [Zhang 2010]; IgA1 protease [Zhang 2010]
Protein in Streptococcus suis DAT1: A0A0Z8E9X6 (isolated from the brain of a diseased piglet collected during the 2005 Sichuan outbreak in China that expressed MRP, EF, and SLY) [Fu 2016]
Names used in Streptococcus suis DAT1: IgA1 protease [Fu 2016]; zinc metalloprotease zmpC (UniProt) [Fu 2016]

References:
[Bachovchin 1990] Bachovchin, W.W.; Plaut, A.G.; Flentke, G.R.; Lynch, M.; Kettner, C.A. Inhibition of IgA1 proteinases from Neisseria gonorrhoeae and Hemophilus influenzae by peptide prolyl boronic acids (1990), J. Biol. Chem., 265, 3738-3743.
[Plaut 1983] Plaut, A.G. The IgA1 proteases of pathogenic bacteria (1983), Annu. Rev. Microbiol., 37, 603-622.
[Plaut 1988] Plaut, A.G. Production and isolation of neissereal IgA proteases (1988), Methods Enzymol., 165, 117-120.
[Simpson 1988] Simpson, D.A.; Hausinger, R.P.; Mulks, M.H. Purification, characterization, and comparison of the immunoglobulin A1 proteases of Neisseria gonorrhoeae (1988), J. Bacteriol., 170, 1866-1873.
[Mortensen 1984a] Mortensen, S.B.; Kilian, M. Purification and characterization of an immunoglobulin A1 protease from Bacteroides melaninogenicus (1984), Infect. Immun., 45, 550-557.
[Koomey 1984] Koomey, J.M.; Falkow, S. Nucleotide sequence homology between the immunoglobulin A1 protease genes of Neisseria gonorrhoeae, Neisseria meningitidis, and Haemophilus influenzae (1984), Infect. Immun., 43, 101-107.
[Kilian 1983b] Kilian, M.; Thomsen, B.; Petersen, T.E.; Bleeg, H.S. Occurrence and nature of bacterial IgA proteases (1983), Ann. N. Y. Acad. Sci., 409, 612-624.
[Koomey 1982] Koomey, J.M.; Gill, R.E.; Falkow, S. Genetic and biochemical analysis of gonococcal IgA1 protease: cloning in Escherichia coli and construction of mutants of gonococci that fail to produce the activity (1982), Proc. Natl. Acad. Sci. USA, 79, 7881-7885.
[Kornfeld 1981] Kornfeld, S.J.; Plaut, A.G. Secretory immunity and the bacterial IgA proteases (1981), Rev. Infect. Dis., 3, 521-534.
[Kilian 1980] Kilian, M.; Mestecky, J.; Kulhavy, R.; Tomana, M.; Butler, W.T. IgA1 proteases from Haemophilus influenzae, Streptococcus pneumoniae, Neisseria meningitidis, and Streptococcus sanguis: comparative immunochemical studies (1980), J. Immunol., 124, 2596-2600.
[Kilian 1979] Kilian, M.; Mestecky, J.; Schrohenloher, R.E. Pathogenic species of the genus Haemophilus and Streptococcus pneumoniae produce immunoglobulin A1 protease (1979), Infect. Immun., 26, 143-149.
[Blake 1978] Blake, M.S.; Swanson, J. Studies on gonococcus infection. XVI. Purification of Neisseria gonorrhoeae immunoglobulin A1 protease (1978), Infect. Immun., 22, 350-358.
[Gilbert 1988] Gilbert, J.V.; Plaut, A.G.; Fishman, Y.; Wright, A. Cloning of the gene encoding streptococcal immunoglobulin A protease and its expression in Escherichia coli (1988), Infect. Immun., 56, 1961-1966.
[Reinholt 1996] Reinholt, J. A method for titration of inhibiting antibodies to bacterial immunoglobulin A1 proteases in human serum and secretions (1996), J. Immunol. Methods, 191, 39-48.
[Hedges 1998] Hedges, S.R.; Mayo, M.S.; Kallman, L.; Mestecky, J.; Hook III, E.W.; Russell, M.W. Evaluation of immunoglobulin A1 (IgA1) protease and IgA1 protease-inhibitory activity in human female genital infection with Neisseria gonorrhoeae (1998), Infect. Immun., 66, 5826-5832.
[Frandsen 1997] Frandsen, E.V.G.; Kjeldsen, M.; Kilian, M. Inhibition of Prevotella and Capnocytophaga immunoglobulin A1 proteases by human serum (1997), Clin. Diagn. Lab. Immunol., 4, 458-464.
[Poulsen 1996] Poulsen, K.; Reinholdt, J.; Kilian, M. Characterization of the Streptococcus pneumoniae immunoglobulin A1 protease gene (iga) and its translation product (1996), Infect. Immun., 64, 3957-3966.
[Poulsen 1998] Poulsen, K.; Reinholdt, J.; Jespergaard, C.; Boye, K.; Brown, T.A.; Hauge, M.; Kilian, M. A comprehensive genetic study of streptococcal immunoglobulin A1 proteases: evidence for recombination within and between species (1998), Infect. Immun., 66, 181-190.
[Blake 1991] Blake, M.S.; Eastby, C. Studies on the gonococcal IgA1 protease II. Improved methods of enzyme purification and production of monoclonal antibodies to the enzyme (1991), J. Immunol. Methods, 144, 215-221.
[Ayala 2001] Ayala, B.P.; Vasquez, B.; Clary, S.; Tainer, J.A.; Rodland, K.; So, M. The pilus-induced Ca2+ flux triggers lysosome exocytosis and increases the amount of Lamp1 accessible to Neisseria IgA1 protease (2001), Cell. Microbiol., 3, 265-275.
[Hopper 2000] Hopper, S.; Vasquez, B.; Merz, A.; Clary, S.; Wilbur, J.S.; So, M. Effects of the immunoglobulin A1 protease on Neisseria gonorrhoeae trafficking across polarized T84 epithelial monolayers (2000), Infect. Immun., 68, 906-911.
[Batten 2003] Batten, M.R.; Senior, B.W.; Kilian, M.; Woof, J.M. Amino acid sequence requirements in the hinge of human immunoglobulin A1 (IgA1) for cleavage by streptococcal IgA1 proteases (2003), Infect. Immun., 71, 1462-1469.
[Vidarsson 2005] Vidarsson, G.; Overbeeke, N.; Stemerding, A.M.; van den Dobbelsteen, G.; van Ulsen, P.; van der Ley, P.; Kilian, M.; van de Winkel, J.G. Working mechanism of immunoglobulin A1 (IgA1) protease: cleavage of IgA1 antibody to Neisseria meningitidis PorA requires de novo synthesis of IgA1 Protease (2005), Infect. Immun., 73, 6721-6726.
[Senior 2005] Senior, B.W.; Woof, J.M. The influences of hinge length and composition on the susceptibility of human IgA to cleavage by diverse bacterial IgA1 proteases (2005), J. Immunol., 174, 7792-7799.
[Senior 2006] Senior, B.W.; Woof, J.M. Sites in the CH3 domain of human IgA1 that influence sensitivity to bacterial IgA1 proteases (2006), J. Immunol., 177, 3913-3919.
[Vitovski 2007] Vitovski, S.; Sayers, J.R. Relaxed cleavage specificity of an immunoglobulin A1 protease from Neisseria meningitidis (2007), Infect. Immun., 75, 2875-2885.
[Takenouchi-Ohkubo 2006] Takenouchi-Ohkubo, N.; Mortensen, L.M.; Drasbek, K.R.; Kilian, M.; Poulsen, K. Horizontal transfer of the immunoglobulin A1 protease gene (iga) from Streptococcus to Gemella haemolysans (2006), Microbiology, 152, 2171-2180.
[Zhang 2010] Zhang, A.; Mu, X.; Chen, B.; Liu, C.; Han, L.; Chen, H.; Jin, M. Identification and characterization of IgA1 protease from Streptococcus suis (2010), Vet. Microbiol., 140, 171-175.
[Choudary 2013] Choudary, S.K.; Qiu, J.; Plaut, A.G.; Kritzer, J.A. Versatile substrates and probes for IgA1 protease activity (2013), ChemBioChem, 14, 2007-2012.
[Bek-Thomsen 2012a] Bek-Thomsen, M.; Poulsen, K.; Kilian, M. Occurrence and evolution of the paralogous zinc metalloproteases IgA1 protease, ZmpB, ZmpC, and ZmpD in Streptococcus pneumoniae and related commensal species (2012), mBio, 3, e00303-12.
[Bek-Thomsen 2012b] Bek-Thomsen, M.; Poulsen, K.; Kilian, M. Occurrence and evolution of the paralogous zinc metalloproteases IgA1 protease, ZmpB, ZmpC, and ZmpD in Streptococcus pneumoniae and related commensal species (2012), mBio, 3, 00303-00312.
[Bek-Thomsen 2012c] Bek-Thomsen, M.; Poulsen, K.; Kilian, M. Occurrence and evolution of the paralogous zinc metalloproteases IgA1 protease, ZmpB, ZmpC, and ZmpD in Streptococcus pneumoniae and related commensal species (2012), mBio, 3, e00303.
[Shehaj 2019] Shehaj, L.; Choudary, S.K.; Makwana, K.M.; Gallo, M.C.; Murphy, T.F.; Kritzer, J.A. Small-molecule inhibitors of Haemophilus influenzae IgA1 protease (2019), ACS Infect. Dis., 5, 1129-1138 .
[Gallo 2018] Gallo, M.C.; Kirkham, C.; Eng, S.; Bebawee, R.S.; Kong, Y.; Pettigrew, M.M.; Tettelin, H.; Murphy, T.F. Changes in IgA protease expression are conferred by changes in genomes during persistent infection by nontypeable Haemophilus influenzae in chronic obstructive pulmonary disease (2018), Infect. Immun., 86, e00313-18 .
[Fu 2016] Fu, L.; Zhao, J.; Lin, L.; Zhang, Q.; Xu, Z.; Han, L.; Xie, C.; Zhou, R.; Jin, M.; Zhang, A. Characterization of IgA1 protease as a surface protective antigen of Streptococcus suis serotype 2 (2016), Microbes Infect., 18, 285-289 .